A KEGG ortholog group

Functional classification:
* Enzymes > 2. Transferases > 2.8  Transferring sulfur-containing groups > 2.8.3  CoA-transferases > 2.8.3.9  butyrate---acetoacetate CoA-transferase

Name of this ortholog: butyrate-acetoacetate CoA-transferase
KEGG ortholog K01036
EC: 2.8.3.9
